Possible Homo sapiens genes, matched automatically to the figure's text: IFNG, JAK1, JAK2, ATF2, MT-CO2

Caption: IFNγ activation of the IFNGR in keratinocytes results in activation of STAT1 via JAK2 phosphorylation and leads to antiviral defence response (left-hand side). IFNγ activation also leads to a flux of free calcium. Annexin II binding calcium contributes to Pyk2's calcium-dependent activation. MEKK4 is tyrosine-phosphorylated by Pyk2 and activates MKK6, which activates p38 MAPK and results in activation of transcription factors for prostaglandin responses (right-hand side).
Paper: Interferon-γ-dependent tyrosine phosphorylation of MEKK4 via Pyk2 is regulated by annexin II and SHP2 in keratinocytes. Ursula M. Halfter, et al. Biochem J. 2005 May 15;388(Pt 1):17-28. PMC1186689, S1
Pathway figure: Interferon-Gamma-dependent tyrosine phosphorylation of MEKK4 via Pyk2 is regulated by annexin II and SHP2 in keratinocytes
